fascin2
KEGG ortholog K17455
Symbol: FSCN2

Diseases
- Retinitis pigmentosa (H00527)

Functional classification
- KEGG Orthology (KO) > Brite Hierarchies > Protein families: signaling and cellular processes > Cytoskeleton proteins
- Cytoskeleton proteins > Eukaryotic cytoskeleton proteins > Actin filaments / Microfilaments > Actin-binding proteins > Cross-linking proteins

Genes in model organisms
- Homo sapiens (human): FSCN2
- Mus musculus (house mouse): Fscn2
- Rattus norvegicus (rat): Fscn2
- Danio rerio (zebrafish): fscn2b, fscn2a

Cross-references
- GO: 0051015

References
- Tubb BE et al. Characterization of human retinal fascin gene (FSCN2) at 17q25: close physical linkage of fascin and cytoplasmic actin genes. Genomics 65:146-56 (2000) doi:10.1006/geno.2000.6156
- Hashimoto Y et al. The roles of fascins in health and disease. J Pathol 224:289-300 (2011) doi:10.1002/path.2894
